20-hydroxycholesterol (Homo sapiens): relations recorded in Recon X
The pairs below are inferred automatically from reactions and complexes. Any citations are for those, not for the pair itself.

20-hydroxycholesterol is produced from 7alpha-hydroxycholest-4-en-3-one [PMID 1401999, 10599696, 11067870, 11454857]; cholesterol [PMID 1525048].
20-hydroxycholesterol is used to produce 7alpha-hydroxycholest-4-en-3-one [PMID 1401999, 10599696, 11067870, 11454857]; cholesterol [PMID 1525048].